MNXR185682: reaction in the MetaNetX namespace

Reaction: (2R,3E)-phycocyanobilin + H(+) + an [L-cysteine desulfurase] = Beta-C-phycocyanin-PCB155
Mass and charge balanced.
Compounds:
- (2R,3E)-phycocyanobilin (MNXM1100591; metacycM:CPD-17222), C33H36N4O6, charge -2, SMILES C/C=C1C(=C/C2=C(C)C(CCC(=O)[O-])=C(/C=C3\N=C(/C=C4\NC(=O)C(CC)=C4C)C(C)=C3CCC(=O)[O-])N2)/NC(=O)[C@@H]/1C
- H(+) (MNXM1; mnx:PROTON), H, charge 1, SMILES [H+]
- an [L-cysteine desulfurase] (MNXM6308; metacycM:L-Cysteine-Desulfurases), C3H5NOS*2, charge 0, SMILES [*]N[C@@H](CS)C([*])=O
- Beta-C-phycocyanin-PCB155 (MNXM1101148; seedM:cpd37091), C36H42N5O7S*2, charge -1, SMILES [*][NH2+][C@@H](CSC(C)C1/C(=C/C2=C(C)C(CCC(=O)[O-])=C(/C=C3\N=C(/C=C4\NC(=O)C(CC)=C4C)C(C)=C3CCC(=O)[O-])N2)NC(=O)[C@@H]1C)C([*])=O

The same reaction in each source database:
- ModelSEED rxn44360: Beta-C-phycocyanin-PCB155 = L-Cysteine-Desulfurases + (2R,3E)-phycocyanobilin
